A drug group

Class
* Blood modifier agent
* DG01950  Antithrombotic agent

The drug group described above: Antiplatelet agent
KEGG drug group DG01712
Also called: Platelet aggregation inhibitor

Members
* Thienopyridine
* DG00155  Clopidogrel
* D07729  Clopidogrel (USP/INN)
* D00769  Clopidogrel bisulfate (USP); Clopidogrel sulfate (JP19); Clopidogrel sulfate tablets (JP19)  <JP/US>
* D10823  Clopidogrel hydrochloride
* D10824  Clopidogrel besilate
* DG00156  Ticlopidine
* D08594  Ticlopidine (INN)
* D01028  Ticlopidine hydrochloride (JP19/USP)  <JP>
* D05597  Prasugrel hydrochloride (JAN/USAN)  <JP/US>
* Thromboxane A2 synthase inhibitor
* D01220  Trapidil (JP19/INN)  <JP>
* DG01256  Ozagrel
* D08327  Ozagrel (INN)
* D01683  Ozagrel hydrochloride hydrate (JAN)  <JP>
* D01684  Ozagrel sodium (JP19)  <JP>
* D03661  Dazmegrel (USAN/INN)
* D03663  Dazoxiben hydrochloride (USAN)
* D04276  Furegrelate sodium (USAN)
* D05502  Pirmagrel (USAN/INN)
* D05727  Ridogrel (USAN/INN)
* D07138  Ditazole (INN)
* Cloricromen
* D07139  Cloricromen (INN)
* D07736  Cloricromen hydrohloride
* D07140  Picotamide (BAN)
* Acetylsalicylic acid
* D00109  Aspirin (JP19/USP); Aspalon (JAN)  <JP>
* D05181  Aspirin aluminum (JP19)
* D07579  Aspirin calcium salt
* D07580  Aspirin DL-lysine (JAN)
* D07581  Aspirin magnesium salt
* D07582  Aspirin sodium
* D12595  Aspirin trelamine (USAN)
* D12596  Aspirin trelamine hydrochloride (USAN)
* D00302  Dipyridamole (JP19/USP/INN)  <JP/US>
* D03385  Carbaspirin calcium (USAN); Carbasalate calcium (INN)
* Epoprostenol
* D00106  Epoprostenol (USAN/INN)
* D01337  Epoprostenol sodium (JAN/USAN)  <JP/US>
* D07141  Indobufen (INN)
* Iloprost
* D02721  Iloprost (USAN/INN)  <US>
* D08065  Iloprost tromethamine
* D02778  Abciximab (USAN/INN); Abciximab (genetical recombination) (JAN)
* D07421  Aloxiprin (INN)
* D06888  Eptifibatide (INN)  <US>
* Tirofiban
* D08607  Tirofiban (INN)
* D01029  Tirofiban hydrochloride (USAN)  <US>
* D07142  Triflusal (INN)
* Beraprost
* D02720  Beraprost (USAN)
* D01551  Beraprost sodium (JP19/USAN)  <JP>
* Treprostinil
* D06213  Treprostinil (JAN/USAN/INN)  <JP/US>
* D08628  Treprostinil monosodium salt  <US>
* D10430  Treprostinil diolamine (USAN)  <US>
* D12005  Treprostinil palmitil (USAN/INN)
* D12629  Treprostinil phosphate (USAN)
* D01896  Cilostazol (JP19/USP/INN)  <JP/US>
* D09017  Ticagrelor (JAN/USAN/INN)  <JP/US>
* Cangrelor
* D03359  Cangrelor (USAN/INN)
* D03361  Cangrelor tetrasodium (USAN)  <US>
* Vorapaxar
* D09765  Vorapaxar (USAN/INN)
* D09766  Vorapaxar sulfate (JAN/USAN)
* D09994  Selexipag (JAN/USAN/INN)  <JP/US>
* D11160  Caplacizumab (USAN/INN); Caplacizumab (genetical recombination) (JAN)  <JP/US>
* D01810  Nicorandil (JP19/USAN/INN)  <JP>
* Limaprost
* D02722  Limaprost (INN)
* D02860  Limaprost alfadex (JP19)  <JP>
* Sarpogrelate
* D08508  Sarpogrelate (INN)
* D01624  Sarpogrelate hydrochloride (JP19)  <JP>
* D01892  Icosapent ethyl (USAN); Ethyl icosapentate (JP19)  <JP/US>
